Automatic matches of the figure's words to Homo sapiens gene names (unchecked): GRB2, PTEN, SHH, HHIP, ARRB2, SUFU

Caption: Major pathways affected in NMSC. (a) SqCC undergoes frequent alterations to the PI3K/AKT signaling pathway. (b) BCC undergoes frequent alterations to the sonic hedgehog pathway. Various pathway components affected are highlighted in red.
Paper: Deciphering Squamous Cell Carcinoma Using Multidimensional Genomic Approaches. Ewan A. Gibb, et al. J Skin Cancer. 2011;2011:541405. PMC3017908, F6
Pathway figure: Major pathways affected in NMSC
